Automatic matches of the figure's words to Homo sapiens gene names (unchecked): MACOM, WTAP, MYC, PRMT1, VIRMA, CBLL1, METTL3, MYB, BCL2, METTL14, PTEN, CEBPZ, SP1, SP2, EIF3H, RBM15, ZC3H13

Caption: Schematic representation of m6A function in AML. The MACOM and MAC complex components are required for AML survival (see main text for details). (A) RBM15 protein controls cell expansion and differentiation by regulating c-Myc levels and the Notch signaling pathway. In some forms of pediatric AML, RBM15 is fused to MKL1 and induced leukemia by aberrant regulation of the Notch signaling pathway. (B) WTAP protein is upregulated in AML, localized in nuclear speckles, and regulates alternative splicing. (C) METTL3 and METTL14 upregulation in AML increases m6A methylation of specific mRNAs, including MYC, MYB, PTEN, and BCL2 mRNAs. (D) In addition, METTL3 is recruited by CEBPZ on specific promoter regions and this results in co-transcriptional m6A methylation of different mRNAs, including that one encoding for the SP1 and SP2 transcription factors. (E) Increased m6A methylation enhances mRNA translation and produced increased protein levels. (F) In AML, METTL3 mis-localizes in the cytoplasm where it can increase the translation of specific mRNAs independently from its catalytic activity by recruiting eIF3h.
Paper: N6-Methyladenosine (m6A): A Promising New Molecular Target in Acute Myeloid Leukemia. Zaira Ianniello, et al. Front Oncol. 2019;9:251. PMC6465620, F1
Pathway figure: M6A function in AML
